Enzyme: MAPKAPK2
Species: Mus musculus
Database: iPTMnet
Note: the organism is that of the substrates

Substrates (phosphorylation sites) (9):
- Cep131 (centrosomal protein 131): S47 (UniProt); PMID 21183079
- Hnrnpa0 (heterogeneous nuclear ribonucleoprotein A0): S84 (UniProt); PMID 12456657
- Hspb1 (heat shock protein family B (small) member 1): S15 (UniProt); S86 (UniProt); PMID 1332886
- Krt18 (keratin 18): S52 (UniProt); PMID 20724476
- Krt20 (keratin 20): S13 (UniProt); PMID 16608857
- Lsp1 (lymphocyte specific 1): S243 (UniProt); PMID 17481585
- Rbm7 (RNA binding motif protein 7): S136 (UniProt); PMID 25525152
- Rps6ka3 (ribosomal protein S6 kinase A3): S386 (UniProt); PMID 10480933
- Zfp36 (zinc finger protein 36): S178 (UniProt); S52 (UniProt); PMID 14688255
